alpha-lytic endopeptidase (EC 3.4.21.12): catalytic mechanism

Alpha-lytic protease is a bacterial homologue of the chymotrypsin family of serine proteases. The role of this unusually stable extracellular enzyme is to lyse microorganisms and proteolyse their contents to provide nutrients for the host bacterium. The enzyme preferentially cleaves Ala-|-Xaa, Val-|-Xaa in bacterial cell walls, elastin and other proteins. Belongs to the peptidase S1E family.
Reference protein: Alpha-lytic protease, alpha-LP (P00778) of Lysobacter enzymogenes
Reaction: Ala-Ser (CHEBI:73394) + water (CHEBI:15377) => L-alanine (CHEBI:16977) + L-serine (CHEBI:17115)

Catalytic residues:
- Gly340 (Gly193 in PDB 1ssx chain A, CATH 2.40.10.10), main-N: electrostatic stabiliser
- Ser342 (Ser195 in PDB 1ssx chain A, CATH 2.40.10.10), main-N: electrostatic stabiliser
- Ser342 (Ser195 in PDB 1ssx chain A, CATH 2.40.10.10): nucleofuge, nucleophile, proton acceptor, proton donor
- His235 (His57 in PDB 1ssx chain A, CATH 2.40.10.10): proton acceptor, proton donor
- Ser358 (Ser214 in PDB 1ssx chain A, CATH 2.40.10.10), main-C: electrostatic stabiliser
- Asp262 (Asp102 in PDB 1ssx chain A, CATH 2.40.10.10): electrostatic stabiliser

Mechanism proposal 1 (rating 3 of 3): Alpha-lytic protease employs a classic Ser-His-Asp triad. His 235 removes a proton from Ser 342 as the latter nucleophilically attacks the peptide carbonyl to give a tetrahedral intermediate which is stabilised by the NH groups of Gly 340 and Ser 342. Breakdown of the intermediate with protonation of the departing amine by His 235 generates a covalent acyl-enzyme intermediate. This is then hydrolysed using a water molecule that is deprotonated by His 235. Asp 262 and Ser358 functions to modify the pKa of His 235, enabling it to deprotonate Ser 342 and water.
Step 1. His235 deprotonates Ser342 activating it so it can then go on to attack the carbon of the peptide bond producing the oxyanion intermediate.
Step 2. The tetrahedral intermediate collapses with expulsion of the leaving group, assisted by protonated His 235 acting as a general acid which protonates the N-terminal product, to yield the acylenzyme intermediate.
Step 3. His235 abstracts a proton from a water which activates it to attack the carbon of the acylenzyme, forming a second tetrahedral intermediate.
Step 4. This intermediate collapses, expelling Ser 342 as the leaving group, assisted by the protonated His 235 acting as a general acid, and forming the carboxylic acid product.
Chemical components: bimolecular nucleophilic addition, overall product formed, native state of enzyme regenerated, proton transfer, unimolecular elimination by the conjugate base, intermediate collapse, overall reactant used, intermediate formation, rate-determining step
References: Structure of α-lytic protease complexed with its pro region (PMID:9808037); The 0.83Å Resolution Crystal Structure of α-Lytic Protease Reveals the Detailed Structure of the Active Site and Identifies a Source of Conformational Strain (PMID:15111063); Serine protease mechanism: structure of an inhibitory complex of .alpha.-lytic protease and a tightly bound peptide boronic acid (PMID:3122831); Serine Protease Mechanism and Specificity (PMID:12475199); The catalytic aspartate is protonated in the Michaelis complex formed between trypsin and an in vitro evolved substrate-like inhibitor: a refined mechanism of serine protease action. (PMID:21097875)
